Possible Homo sapiens genes, matched automatically to the figure's text: MC1R, MITF, SOX10

Caption: The key components of the melanogenesis signaling pathway.
Paper: Human Melanocyte-Derived Spheroids: A Precise Test System for Drug Screening and a Multicellular Unit for Tissue Engineering. Irina M. Zurina, et al. Front Bioeng Biotechnol. 2020;8:540. PMC7287162, F7
Pathway figure: Key components of the melanogenesis signaling pathway
